1,2-Dihydrovomilenine (cpd08612) in ModelSEED biochemistry

formula C21H24N2O3, charge 0, mass 352.0; SMILES C/C=C1/[C@@H](O)N2[C@H]3C[C@@]45c6ccccc6N[C@H]4[C@@H]2C[C@@H]1C3[C@H]5OC(C)=O; InChIKey DRMGJVPVCAJMDJ-OEJJZAABSA-N

Synonyms: 2-beta-(R)-1,2-Dihydrovomilenine; 21alpha-hydroxy-22-norajmal-19-en-17alpha-yl acetate

KEGG C11808; MetaCyc 12-DIHYDROVOMILENINE; ChEBI 17372

Formed in:
- NADP + 17-O-Acetylnorajmaline <=> NADPH + H+ + 1,2-Dihydrovomilenine (rxn04109, EC 1.3.1.73)
Consumed in:
- NADP + 1,2-Dihydrovomilenine <=> NADPH + H+ + Vomilenine (rxn04108, EC 1.5.1.32)